Biosynthetic pathway of (2S)-pinocembrin (2)
Transcriptome-enabled discovery and functional characterization of enzymes related to (2S)-pinocembrin biosynthesis from Ornithogalum caudatum and their application for metabolic engineering. Lei Guo, et al. Microb Cell Fact. 2016;15:27. PMC4743118, F2
